betI regulon
Escherichia coli str. K-12 substr. MG1655, Abasy Atlas

Regulator gene: b0313, DNA-binding transcriptional repressor BetI

Repressed targets (4):
- betB (b0312), BetB: strong evidence
- betA (b0311), choline dehydrogenase: strong evidence
- betI (b0313), BetI DNA-binding transcriptional repressor: strong evidence
- betT (b0314), choline:H+ symporter: strong evidence
